Relations of Homo sapiens LY9 in Comparative Toxicogenomics Database, through Pathway Commons
Pathway Commons computed the links between genes from records about chemicals. Many just mean that two genes share a chemical or a treatment in the cited papers.

LY9 is affected by Arsenic [PMID 25304211]; CGP 52608 [PMID 28238834]; S-(1,2-dichlorovinyl)-L-cysteine [PMID 35811015]; acetylsalicylic acid [PMID 11906190]; avobenzone [PMID 31016361]; benzo[a]pyrene [PMID 27901495]; cadmium atom [PMID 21120746]; hydrogen peroxide [PMID 18951874]; ibuprofen [PMID 17070997]; lipopolysaccharide [PMID 35811015]; nickel atom [PMID 24768652, 25583101]; perfluorooctanoic acid [PMID 36326898]; sodium arsenite [PMID 29301061]; testosterone [PMID 33359661]; urethane [PMID 28818685].
LY9 is in a complex with RORA.